2,4,5,2',5'-pentachlorobiphenyl (part 2 of 17)
Mus musculus, Comparative Toxicogenomics Database, MeSH C009828

- [2,4,4'-trichlorobiphenyl co-treated with 2,5,2',5'-tetrachlorobiphenyl co-treated with 2,4,5,2',5'-pentachlorobiphenyl co-treated with 2,2',3',4,4',5-hexachlorobiphenyl co-treated with 2,4,5,2',4',5'-hexachlorobiphenyl co-treated with PCB 180] results in increased expression of ATAD2B mRNA (PMID 25510870)
- [2,4,4'-trichlorobiphenyl co-treated with 2,5,2',5'-tetrachlorobiphenyl co-treated with 2,4,5,2',5'-pentachlorobiphenyl co-treated with 2,2',3',4,4',5-hexachlorobiphenyl co-treated with 2,4,5,2',4',5'-hexachlorobiphenyl co-treated with PCB 180] results in increased expression of ATAD5 mRNA (PMID 25510870)
- [2,4,4'-trichlorobiphenyl co-treated with 2,5,2',5'-tetrachlorobiphenyl co-treated with 2,4,5,2',5'-pentachlorobiphenyl co-treated with 2,2',3',4,4',5-hexachlorobiphenyl co-treated with 2,4,5,2',4',5'-hexachlorobiphenyl co-treated with PCB 180] results in increased expression of ATM mRNA (PMID 25510870)
- [2,4,4'-trichlorobiphenyl co-treated with 2,5,2',5'-tetrachlorobiphenyl co-treated with 2,4,5,2',5'-pentachlorobiphenyl co-treated with 2,2',3',4,4',5-hexachlorobiphenyl co-treated with 2,4,5,2',4',5'-hexachlorobiphenyl co-treated with PCB 180] results in increased expression of ATM protein (PMID 25510870)
- [2,4,4'-trichlorobiphenyl co-treated with 2,5,2',5'-tetrachlorobiphenyl co-treated with 2,4,5,2',5'-pentachlorobiphenyl co-treated with 2,2',3',4,4',5-hexachlorobiphenyl co-treated with 2,4,5,2',4',5'-hexachlorobiphenyl co-treated with PCB 180] results in increased expression of ATOH1 mRNA (PMID 25510870)
- [2,4,4'-trichlorobiphenyl co-treated with 2,5,2',5'-tetrachlorobiphenyl co-treated with 2,4,5,2',5'-pentachlorobiphenyl co-treated with 2,2',3',4,4',5-hexachlorobiphenyl co-treated with 2,4,5,2',4',5'-hexachlorobiphenyl co-treated with PCB 180] results in decreased expression of ATP2B2 mRNA (PMID 25510870)
- [2,4,4'-trichlorobiphenyl co-treated with 2,5,2',5'-tetrachlorobiphenyl co-treated with 2,4,5,2',5'-pentachlorobiphenyl co-treated with 2,2',3',4,4',5-hexachlorobiphenyl co-treated with 2,4,5,2',4',5'-hexachlorobiphenyl co-treated with PCB 180] results in decreased expression of ATP2B3 mRNA (PMID 25510870)
- [2,4,4'-trichlorobiphenyl co-treated with 2,5,2',5'-tetrachlorobiphenyl co-treated with 2,4,5,2',5'-pentachlorobiphenyl co-treated with 2,2',3',4,4',5-hexachlorobiphenyl co-treated with 2,4,5,2',4',5'-hexachlorobiphenyl co-treated with PCB 180] results in decreased expression of ATP2B4 mRNA (PMID 25510870)
- [2,4,4'-trichlorobiphenyl co-treated with 2,5,2',5'-tetrachlorobiphenyl co-treated with 2,4,5,2',5'-pentachlorobiphenyl co-treated with 2,2',3',4,4',5-hexachlorobiphenyl co-treated with 2,4,5,2',4',5'-hexachlorobiphenyl co-treated with PCB 180] results in decreased expression of ATP5F1E mRNA (PMID 25510870)
- [2,4,4'-trichlorobiphenyl co-treated with 2,5,2',5'-tetrachlorobiphenyl co-treated with 2,4,5,2',5'-pentachlorobiphenyl co-treated with 2,2',3',4,4',5-hexachlorobiphenyl co-treated with 2,4,5,2',4',5'-hexachlorobiphenyl co-treated with PCB 180] results in decreased expression of ATP5MC1 mRNA (PMID 25510870)
- [2,4,4'-trichlorobiphenyl co-treated with 2,5,2',5'-tetrachlorobiphenyl co-treated with 2,4,5,2',5'-pentachlorobiphenyl co-treated with 2,2',3',4,4',5-hexachlorobiphenyl co-treated with 2,4,5,2',4',5'-hexachlorobiphenyl co-treated with PCB 180] results in decreased expression of ATP5MF mRNA (PMID 25510870)
- [2,4,4'-trichlorobiphenyl co-treated with 2,5,2',5'-tetrachlorobiphenyl co-treated with 2,4,5,2',5'-pentachlorobiphenyl co-treated with 2,2',3',4,4',5-hexachlorobiphenyl co-treated with 2,4,5,2',4',5'-hexachlorobiphenyl co-treated with PCB 180] results in decreased expression of ATP5MG mRNA (PMID 25510870)
- [2,4,4'-trichlorobiphenyl co-treated with 2,5,2',5'-tetrachlorobiphenyl co-treated with 2,4,5,2',5'-pentachlorobiphenyl co-treated with 2,2',3',4,4',5-hexachlorobiphenyl co-treated with 2,4,5,2',4',5'-hexachlorobiphenyl co-treated with PCB 180] results in decreased expression of ATP5MK mRNA (PMID 25510870)
- [2,4,4'-trichlorobiphenyl co-treated with 2,5,2',5'-tetrachlorobiphenyl co-treated with 2,4,5,2',5'-pentachlorobiphenyl co-treated with 2,2',3',4,4',5-hexachlorobiphenyl co-treated with 2,4,5,2',4',5'-hexachlorobiphenyl co-treated with PCB 180] results in decreased expression of ATP6AP1L mRNA (PMID 25510870)
- [2,4,4'-trichlorobiphenyl co-treated with 2,5,2',5'-tetrachlorobiphenyl co-treated with 2,4,5,2',5'-pentachlorobiphenyl co-treated with 2,2',3',4,4',5-hexachlorobiphenyl co-treated with 2,4,5,2',4',5'-hexachlorobiphenyl co-treated with PCB 180] results in decreased expression of ATP6V1G3 mRNA (PMID 25510870)
- [2,4,4'-trichlorobiphenyl co-treated with 2,5,2',5'-tetrachlorobiphenyl co-treated with 2,4,5,2',5'-pentachlorobiphenyl co-treated with 2,2',3',4,4',5-hexachlorobiphenyl co-treated with 2,4,5,2',4',5'-hexachlorobiphenyl co-treated with PCB 180] results in increased expression of ATR mRNA (PMID 25510870)
- [2,4,4'-trichlorobiphenyl co-treated with 2,5,2',5'-tetrachlorobiphenyl co-treated with 2,4,5,2',5'-pentachlorobiphenyl co-treated with 2,2',3',4,4',5-hexachlorobiphenyl co-treated with 2,4,5,2',4',5'-hexachlorobiphenyl co-treated with PCB 180] results in increased expression of ATXN7L2 mRNA (PMID 25510870)
- [2,4,4'-trichlorobiphenyl co-treated with 2,5,2',5'-tetrachlorobiphenyl co-treated with 2,4,5,2',5'-pentachlorobiphenyl co-treated with 2,2',3',4,4',5-hexachlorobiphenyl co-treated with 2,4,5,2',4',5'-hexachlorobiphenyl co-treated with PCB 180] results in decreased expression of AUH mRNA (PMID 25510870)
- [2,4,4'-trichlorobiphenyl co-treated with 2,5,2',5'-tetrachlorobiphenyl co-treated with 2,4,5,2',5'-pentachlorobiphenyl co-treated with 2,2',3',4,4',5-hexachlorobiphenyl co-treated with 2,4,5,2',4',5'-hexachlorobiphenyl co-treated with PCB 180] results in increased expression of AURKA mRNA (PMID 25510870)
- [2,4,4'-trichlorobiphenyl co-treated with 2,5,2',5'-tetrachlorobiphenyl co-treated with 2,4,5,2',5'-pentachlorobiphenyl co-treated with 2,2',3',4,4',5-hexachlorobiphenyl co-treated with 2,4,5,2',4',5'-hexachlorobiphenyl co-treated with PCB 180] results in increased expression of AURKB mRNA (PMID 25510870)
- [2,4,4'-trichlorobiphenyl co-treated with 2,5,2',5'-tetrachlorobiphenyl co-treated with 2,4,5,2',5'-pentachlorobiphenyl co-treated with 2,2',3',4,4',5-hexachlorobiphenyl co-treated with 2,4,5,2',4',5'-hexachlorobiphenyl co-treated with PCB 180] results in decreased expression of AVPI1 mRNA (PMID 25510870)
- [2,4,4'-trichlorobiphenyl co-treated with 2,5,2',5'-tetrachlorobiphenyl co-treated with 2,4,5,2',5'-pentachlorobiphenyl co-treated with 2,2',3',4,4',5-hexachlorobiphenyl co-treated with 2,4,5,2',4',5'-hexachlorobiphenyl co-treated with PCB 180] results in decreased expression of AZGP1 mRNA (PMID 25510870)
- [2,4,4'-trichlorobiphenyl co-treated with 2,5,2',5'-tetrachlorobiphenyl co-treated with 2,4,5,2',5'-pentachlorobiphenyl co-treated with 2,2',3',4,4',5-hexachlorobiphenyl co-treated with 2,4,5,2',4',5'-hexachlorobiphenyl co-treated with PCB 180] results in decreased expression of B3GAT1 mRNA (PMID 25510870)
- [2,4,4'-trichlorobiphenyl co-treated with 2,5,2',5'-tetrachlorobiphenyl co-treated with 2,4,5,2',5'-pentachlorobiphenyl co-treated with 2,2',3',4,4',5-hexachlorobiphenyl co-treated with 2,4,5,2',4',5'-hexachlorobiphenyl co-treated with PCB 180] results in decreased expression of B3GAT2 mRNA (PMID 25510870)
- [2,4,4'-trichlorobiphenyl co-treated with 2,5,2',5'-tetrachlorobiphenyl co-treated with 2,4,5,2',5'-pentachlorobiphenyl co-treated with 2,2',3',4,4',5-hexachlorobiphenyl co-treated with 2,4,5,2',4',5'-hexachlorobiphenyl co-treated with PCB 180] results in increased expression of B4GALNT4 mRNA (PMID 25510870)
- [2,4,4'-trichlorobiphenyl co-treated with 2,5,2',5'-tetrachlorobiphenyl co-treated with 2,4,5,2',5'-pentachlorobiphenyl co-treated with 2,2',3',4,4',5-hexachlorobiphenyl co-treated with 2,4,5,2',4',5'-hexachlorobiphenyl co-treated with PCB 180] results in increased expression of BABAM2 mRNA (PMID 25510870)
- [2,4,4'-trichlorobiphenyl co-treated with 2,5,2',5'-tetrachlorobiphenyl co-treated with 2,4,5,2',5'-pentachlorobiphenyl co-treated with 2,2',3',4,4',5-hexachlorobiphenyl co-treated with 2,4,5,2',4',5'-hexachlorobiphenyl co-treated with PCB 180] results in increased expression of BARD1 mRNA (PMID 25510870)
- [2,4,4'-trichlorobiphenyl co-treated with 2,5,2',5'-tetrachlorobiphenyl co-treated with 2,4,5,2',5'-pentachlorobiphenyl co-treated with 2,2',3',4,4',5-hexachlorobiphenyl co-treated with 2,4,5,2',4',5'-hexachlorobiphenyl co-treated with PCB 180] results in increased expression of BARHL1 mRNA (PMID 25510870)
- [2,4,4'-trichlorobiphenyl co-treated with 2,5,2',5'-tetrachlorobiphenyl co-treated with 2,4,5,2',5'-pentachlorobiphenyl co-treated with 2,2',3',4,4',5-hexachlorobiphenyl co-treated with 2,4,5,2',4',5'-hexachlorobiphenyl co-treated with PCB 180] results in decreased expression of BARX2 mRNA (PMID 25510870)
- [2,4,4'-trichlorobiphenyl co-treated with 2,5,2',5'-tetrachlorobiphenyl co-treated with 2,4,5,2',5'-pentachlorobiphenyl co-treated with 2,2',3',4,4',5-hexachlorobiphenyl co-treated with 2,4,5,2',4',5'-hexachlorobiphenyl co-treated with PCB 180] results in increased expression of BAZ1A mRNA (PMID 25510870)
- [2,4,4'-trichlorobiphenyl co-treated with 2,5,2',5'-tetrachlorobiphenyl co-treated with 2,4,5,2',5'-pentachlorobiphenyl co-treated with 2,2',3',4,4',5-hexachlorobiphenyl co-treated with 2,4,5,2',4',5'-hexachlorobiphenyl co-treated with PCB 180] results in increased expression of BAZ2B mRNA (PMID 25510870)
- [2,4,4'-trichlorobiphenyl co-treated with 2,5,2',5'-tetrachlorobiphenyl co-treated with 2,4,5,2',5'-pentachlorobiphenyl co-treated with 2,2',3',4,4',5-hexachlorobiphenyl co-treated with 2,4,5,2',4',5'-hexachlorobiphenyl co-treated with PCB 180] results in increased expression of BBX mRNA (PMID 25510870)
- [2,4,5,2',5'-pentachlorobiphenyl co-treated with 2,4,5,2',4',5'-hexachlorobiphenyl co-treated with PCB 180] results in decreased expression of BCL2 protein (PMID 21291966)
- [2,4,4'-trichlorobiphenyl co-treated with 2,5,2',5'-tetrachlorobiphenyl co-treated with 2,4,5,2',5'-pentachlorobiphenyl co-treated with 2,2',3',4,4',5-hexachlorobiphenyl co-treated with 2,4,5,2',4',5'-hexachlorobiphenyl co-treated with PCB 180] results in decreased expression of BCL2L14 mRNA (PMID 25510870)
- [2,4,4'-trichlorobiphenyl co-treated with 2,5,2',5'-tetrachlorobiphenyl co-treated with 2,4,5,2',5'-pentachlorobiphenyl co-treated with 2,2',3',4,4',5-hexachlorobiphenyl co-treated with 2,4,5,2',4',5'-hexachlorobiphenyl co-treated with PCB 180] results in decreased expression of BEND4 mRNA (PMID 25510870)
- [2,4,4'-trichlorobiphenyl co-treated with 2,5,2',5'-tetrachlorobiphenyl co-treated with 2,4,5,2',5'-pentachlorobiphenyl co-treated with 2,2',3',4,4',5-hexachlorobiphenyl co-treated with 2,4,5,2',4',5'-hexachlorobiphenyl co-treated with PCB 180] results in increased expression of BEND7 mRNA (PMID 25510870)
- [2,4,4'-trichlorobiphenyl co-treated with 2,5,2',5'-tetrachlorobiphenyl co-treated with 2,4,5,2',5'-pentachlorobiphenyl co-treated with 2,2',3',4,4',5-hexachlorobiphenyl co-treated with 2,4,5,2',4',5'-hexachlorobiphenyl co-treated with PCB 180] results in increased expression of BIRC3 mRNA (PMID 25510870)
- [2,4,4'-trichlorobiphenyl co-treated with 2,5,2',5'-tetrachlorobiphenyl co-treated with 2,4,5,2',5'-pentachlorobiphenyl co-treated with 2,2',3',4,4',5-hexachlorobiphenyl co-treated with 2,4,5,2',4',5'-hexachlorobiphenyl co-treated with PCB 180] results in increased expression of BIRC5 mRNA (PMID 25510870)
- [2,4,4'-trichlorobiphenyl co-treated with 2,5,2',5'-tetrachlorobiphenyl co-treated with 2,4,5,2',5'-pentachlorobiphenyl co-treated with 2,2',3',4,4',5-hexachlorobiphenyl co-treated with 2,4,5,2',4',5'-hexachlorobiphenyl co-treated with PCB 180] results in decreased expression of BLTP3A mRNA (PMID 25510870)
- [2,4,4'-trichlorobiphenyl co-treated with 2,5,2',5'-tetrachlorobiphenyl co-treated with 2,4,5,2',5'-pentachlorobiphenyl co-treated with 2,2',3',4,4',5-hexachlorobiphenyl co-treated with 2,4,5,2',4',5'-hexachlorobiphenyl co-treated with PCB 180] results in decreased expression of BMAL2 mRNA (PMID 25510870)
- [2,4,4'-trichlorobiphenyl co-treated with 2,5,2',5'-tetrachlorobiphenyl co-treated with 2,4,5,2',5'-pentachlorobiphenyl co-treated with 2,2',3',4,4',5-hexachlorobiphenyl co-treated with 2,4,5,2',4',5'-hexachlorobiphenyl co-treated with PCB 180] results in increased expression of BNIP2 mRNA (PMID 25510870)
- [2,4,4'-trichlorobiphenyl co-treated with 2,5,2',5'-tetrachlorobiphenyl co-treated with 2,4,5,2',5'-pentachlorobiphenyl co-treated with 2,2',3',4,4',5-hexachlorobiphenyl co-treated with 2,4,5,2',4',5'-hexachlorobiphenyl co-treated with PCB 180] results in increased expression of BORA mRNA (PMID 25510870)
- [2,4,4'-trichlorobiphenyl co-treated with 2,5,2',5'-tetrachlorobiphenyl co-treated with 2,4,5,2',5'-pentachlorobiphenyl co-treated with 2,2',3',4,4',5-hexachlorobiphenyl co-treated with 2,4,5,2',4',5'-hexachlorobiphenyl co-treated with PCB 180] results in decreased expression of BPIFB6 mRNA (PMID 25510870)
- [2,4,4'-trichlorobiphenyl co-treated with 2,5,2',5'-tetrachlorobiphenyl co-treated with 2,4,5,2',5'-pentachlorobiphenyl co-treated with 2,2',3',4,4',5-hexachlorobiphenyl co-treated with 2,4,5,2',4',5'-hexachlorobiphenyl co-treated with PCB 180] results in increased expression of BRCA2 mRNA (PMID 25510870)
- [2,4,4'-trichlorobiphenyl co-treated with 2,5,2',5'-tetrachlorobiphenyl co-treated with 2,4,5,2',5'-pentachlorobiphenyl co-treated with 2,2',3',4,4',5-hexachlorobiphenyl co-treated with 2,4,5,2',4',5'-hexachlorobiphenyl co-treated with PCB 180] results in increased expression of BRCA2 protein (PMID 25510870)
- [2,4,4'-trichlorobiphenyl co-treated with 2,5,2',5'-tetrachlorobiphenyl co-treated with 2,4,5,2',5'-pentachlorobiphenyl co-treated with 2,2',3',4,4',5-hexachlorobiphenyl co-treated with 2,4,5,2',4',5'-hexachlorobiphenyl co-treated with PCB 180] results in increased expression of BRD8 mRNA (PMID 25510870)
- [2,4,4'-trichlorobiphenyl co-treated with 2,5,2',5'-tetrachlorobiphenyl co-treated with 2,4,5,2',5'-pentachlorobiphenyl co-treated with 2,2',3',4,4',5-hexachlorobiphenyl co-treated with 2,4,5,2',4',5'-hexachlorobiphenyl co-treated with PCB 180] results in decreased expression of BRICD5 mRNA (PMID 25510870)
- [2,4,4'-trichlorobiphenyl co-treated with 2,5,2',5'-tetrachlorobiphenyl co-treated with 2,4,5,2',5'-pentachlorobiphenyl co-treated with 2,2',3',4,4',5-hexachlorobiphenyl co-treated with 2,4,5,2',4',5'-hexachlorobiphenyl co-treated with PCB 180] results in decreased expression of BRINP3 mRNA (PMID 25510870)
- [2,4,4'-trichlorobiphenyl co-treated with 2,5,2',5'-tetrachlorobiphenyl co-treated with 2,4,5,2',5'-pentachlorobiphenyl co-treated with 2,2',3',4,4',5-hexachlorobiphenyl co-treated with 2,4,5,2',4',5'-hexachlorobiphenyl co-treated with PCB 180] results in increased expression of BRIP1 mRNA (PMID 25510870)
- [2,4,4'-trichlorobiphenyl co-treated with 2,5,2',5'-tetrachlorobiphenyl co-treated with 2,4,5,2',5'-pentachlorobiphenyl co-treated with 2,2',3',4,4',5-hexachlorobiphenyl co-treated with 2,4,5,2',4',5'-hexachlorobiphenyl co-treated with PCB 180] results in decreased expression of BRWD3 mRNA (PMID 25510870)
- [2,4,4'-trichlorobiphenyl co-treated with 2,5,2',5'-tetrachlorobiphenyl co-treated with 2,4,5,2',5'-pentachlorobiphenyl co-treated with 2,2',3',4,4',5-hexachlorobiphenyl co-treated with 2,4,5,2',4',5'-hexachlorobiphenyl co-treated with PCB 180] results in increased expression of BTG1 mRNA (PMID 25510870)
- [2,4,4'-trichlorobiphenyl co-treated with 2,5,2',5'-tetrachlorobiphenyl co-treated with 2,4,5,2',5'-pentachlorobiphenyl co-treated with 2,2',3',4,4',5-hexachlorobiphenyl co-treated with 2,4,5,2',4',5'-hexachlorobiphenyl co-treated with PCB 180] results in decreased expression of BTNL5-PS mRNA (PMID 25510870)
- [2,4,4'-trichlorobiphenyl co-treated with 2,5,2',5'-tetrachlorobiphenyl co-treated with 2,4,5,2',5'-pentachlorobiphenyl co-treated with 2,2',3',4,4',5-hexachlorobiphenyl co-treated with 2,4,5,2',4',5'-hexachlorobiphenyl co-treated with PCB 180] results in increased expression of BUB1 mRNA (PMID 25510870)
- [2,4,4'-trichlorobiphenyl co-treated with 2,5,2',5'-tetrachlorobiphenyl co-treated with 2,4,5,2',5'-pentachlorobiphenyl co-treated with 2,2',3',4,4',5-hexachlorobiphenyl co-treated with 2,4,5,2',4',5'-hexachlorobiphenyl co-treated with PCB 180] results in increased expression of BUB1B mRNA (PMID 25510870)
- [2,4,4'-trichlorobiphenyl co-treated with 2,5,2',5'-tetrachlorobiphenyl co-treated with 2,4,5,2',5'-pentachlorobiphenyl co-treated with 2,2',3',4,4',5-hexachlorobiphenyl co-treated with 2,4,5,2',4',5'-hexachlorobiphenyl co-treated with PCB 180] results in decreased expression of C1QTNF4 mRNA (PMID 25510870)
- [2,4,4'-trichlorobiphenyl co-treated with 2,5,2',5'-tetrachlorobiphenyl co-treated with 2,4,5,2',5'-pentachlorobiphenyl co-treated with 2,2',3',4,4',5-hexachlorobiphenyl co-treated with 2,4,5,2',4',5'-hexachlorobiphenyl co-treated with PCB 180] results in decreased expression of C7 mRNA (PMID 25510870)
- [2,4,4'-trichlorobiphenyl co-treated with 2,5,2',5'-tetrachlorobiphenyl co-treated with 2,4,5,2',5'-pentachlorobiphenyl co-treated with 2,2',3',4,4',5-hexachlorobiphenyl co-treated with 2,4,5,2',4',5'-hexachlorobiphenyl co-treated with PCB 180] results in decreased expression of C8B mRNA (PMID 25510870)
- [2,4,4'-trichlorobiphenyl co-treated with 2,5,2',5'-tetrachlorobiphenyl co-treated with 2,4,5,2',5'-pentachlorobiphenyl co-treated with 2,2',3',4,4',5-hexachlorobiphenyl co-treated with 2,4,5,2',4',5'-hexachlorobiphenyl co-treated with PCB 180] results in increased expression of CACNA1F mRNA (PMID 25510870)
- [2,4,4'-trichlorobiphenyl co-treated with 2,5,2',5'-tetrachlorobiphenyl co-treated with 2,4,5,2',5'-pentachlorobiphenyl co-treated with 2,2',3',4,4',5-hexachlorobiphenyl co-treated with 2,4,5,2',4',5'-hexachlorobiphenyl co-treated with PCB 180] results in decreased expression of CACNG7 mRNA (PMID 25510870)
- [2,4,4'-trichlorobiphenyl co-treated with 2,5,2',5'-tetrachlorobiphenyl co-treated with 2,4,5,2',5'-pentachlorobiphenyl co-treated with 2,2',3',4,4',5-hexachlorobiphenyl co-treated with 2,4,5,2',4',5'-hexachlorobiphenyl co-treated with PCB 180] results in decreased expression of CALB1 mRNA (PMID 25510870)
- [2,4,4'-trichlorobiphenyl co-treated with 2,5,2',5'-tetrachlorobiphenyl co-treated with 2,4,5,2',5'-pentachlorobiphenyl co-treated with 2,2',3',4,4',5-hexachlorobiphenyl co-treated with 2,4,5,2',4',5'-hexachlorobiphenyl co-treated with PCB 180] results in decreased expression of CALB2 mRNA (PMID 25510870)
- [2,4,4'-trichlorobiphenyl co-treated with 2,5,2',5'-tetrachlorobiphenyl co-treated with 2,4,5,2',5'-pentachlorobiphenyl co-treated with 2,2',3',4,4',5-hexachlorobiphenyl co-treated with 2,4,5,2',4',5'-hexachlorobiphenyl co-treated with PCB 180] results in decreased expression of CALM3 mRNA (PMID 25510870)
- [2,4,4'-trichlorobiphenyl co-treated with 2,5,2',5'-tetrachlorobiphenyl co-treated with 2,4,5,2',5'-pentachlorobiphenyl co-treated with 2,2',3',4,4',5-hexachlorobiphenyl co-treated with 2,4,5,2',4',5'-hexachlorobiphenyl co-treated with PCB 180] results in decreased expression of CALY mRNA (PMID 25510870)
- [2,4,4'-trichlorobiphenyl co-treated with 2,5,2',5'-tetrachlorobiphenyl co-treated with 2,4,5,2',5'-pentachlorobiphenyl co-treated with 2,2',3',4,4',5-hexachlorobiphenyl co-treated with 2,4,5,2',4',5'-hexachlorobiphenyl co-treated with PCB 180] results in decreased expression of CAMK2A mRNA (PMID 25510870)
- [2,4,4'-trichlorobiphenyl co-treated with 2,5,2',5'-tetrachlorobiphenyl co-treated with 2,4,5,2',5'-pentachlorobiphenyl co-treated with 2,2',3',4,4',5-hexachlorobiphenyl co-treated with 2,4,5,2',4',5'-hexachlorobiphenyl co-treated with PCB 180] results in decreased expression of CAMK2B mRNA (PMID 25510870)
- [2,4,4'-trichlorobiphenyl co-treated with 2,5,2',5'-tetrachlorobiphenyl co-treated with 2,4,5,2',5'-pentachlorobiphenyl co-treated with 2,2',3',4,4',5-hexachlorobiphenyl co-treated with 2,4,5,2',4',5'-hexachlorobiphenyl co-treated with PCB 180] results in decreased expression of CAMK2N1 mRNA (PMID 25510870)
- [2,4,4'-trichlorobiphenyl co-treated with 2,5,2',5'-tetrachlorobiphenyl co-treated with 2,4,5,2',5'-pentachlorobiphenyl co-treated with 2,2',3',4,4',5-hexachlorobiphenyl co-treated with 2,4,5,2',4',5'-hexachlorobiphenyl co-treated with PCB 180] results in decreased expression of CAMK4 mRNA (PMID 25510870)
- [2,4,4'-trichlorobiphenyl co-treated with 2,5,2',5'-tetrachlorobiphenyl co-treated with 2,4,5,2',5'-pentachlorobiphenyl co-treated with 2,2',3',4,4',5-hexachlorobiphenyl co-treated with 2,4,5,2',4',5'-hexachlorobiphenyl co-treated with PCB 180] results in decreased expression of CAMKK2 mRNA (PMID 25510870)
- [2,4,4'-trichlorobiphenyl co-treated with 2,5,2',5'-tetrachlorobiphenyl co-treated with 2,4,5,2',5'-pentachlorobiphenyl co-treated with 2,2',3',4,4',5-hexachlorobiphenyl co-treated with 2,4,5,2',4',5'-hexachlorobiphenyl co-treated with PCB 180] results in decreased expression of CAP2 mRNA (PMID 25510870)
- [2,4,4'-trichlorobiphenyl co-treated with 2,5,2',5'-tetrachlorobiphenyl co-treated with 2,4,5,2',5'-pentachlorobiphenyl co-treated with 2,2',3',4,4',5-hexachlorobiphenyl co-treated with 2,4,5,2',4',5'-hexachlorobiphenyl co-treated with PCB 180] results in increased expression of CAPZA1 mRNA (PMID 25510870)
- [2,4,4'-trichlorobiphenyl co-treated with 2,5,2',5'-tetrachlorobiphenyl co-treated with 2,4,5,2',5'-pentachlorobiphenyl co-treated with 2,2',3',4,4',5-hexachlorobiphenyl co-treated with 2,4,5,2',4',5'-hexachlorobiphenyl co-treated with PCB 180] results in decreased expression of CAR12 mRNA (PMID 25510870)
- [2,4,4'-trichlorobiphenyl co-treated with 2,5,2',5'-tetrachlorobiphenyl co-treated with 2,4,5,2',5'-pentachlorobiphenyl co-treated with 2,2',3',4,4',5-hexachlorobiphenyl co-treated with 2,4,5,2',4',5'-hexachlorobiphenyl co-treated with PCB 180] results in decreased expression of CAR7 mRNA (PMID 25510870)
- [2,4,4'-trichlorobiphenyl co-treated with 2,5,2',5'-tetrachlorobiphenyl co-treated with 2,4,5,2',5'-pentachlorobiphenyl co-treated with 2,2',3',4,4',5-hexachlorobiphenyl co-treated with 2,4,5,2',4',5'-hexachlorobiphenyl co-treated with PCB 180] results in decreased expression of CAR8 mRNA (PMID 25510870)
- [2,4,4'-trichlorobiphenyl co-treated with 2,5,2',5'-tetrachlorobiphenyl co-treated with 2,4,5,2',5'-pentachlorobiphenyl co-treated with 2,2',3',4,4',5-hexachlorobiphenyl co-treated with 2,4,5,2',4',5'-hexachlorobiphenyl co-treated with PCB 180] results in decreased expression of CARTPT mRNA (PMID 25510870)
- [2,4,5,2',5'-pentachlorobiphenyl co-treated with 2,4,5,2',4',5'-hexachlorobiphenyl co-treated with PCB 180] results in increased expression of CASP3 protein (PMID 21291966)
- [2,4,4'-trichlorobiphenyl co-treated with 2,5,2',5'-tetrachlorobiphenyl co-treated with 2,4,5,2',5'-pentachlorobiphenyl co-treated with 2,2',3',4,4',5-hexachlorobiphenyl co-treated with 2,4,5,2',4',5'-hexachlorobiphenyl co-treated with PCB 180] results in decreased expression of CASZ1 mRNA (PMID 25510870)
- [2,4,4'-trichlorobiphenyl co-treated with 2,5,2',5'-tetrachlorobiphenyl co-treated with 2,4,5,2',5'-pentachlorobiphenyl co-treated with 2,2',3',4,4',5-hexachlorobiphenyl co-treated with 2,4,5,2',4',5'-hexachlorobiphenyl co-treated with PCB 180] results in decreased expression of CATSPERD mRNA (PMID 25510870)
- [2,4,4'-trichlorobiphenyl co-treated with 2,5,2',5'-tetrachlorobiphenyl co-treated with 2,4,5,2',5'-pentachlorobiphenyl co-treated with 2,2',3',4,4',5-hexachlorobiphenyl co-treated with 2,4,5,2',4',5'-hexachlorobiphenyl co-treated with PCB 180] results in increased expression of CATSPERG1 mRNA (PMID 25510870)
- [2,4,4'-trichlorobiphenyl co-treated with 2,5,2',5'-tetrachlorobiphenyl co-treated with 2,4,5,2',5'-pentachlorobiphenyl co-treated with 2,2',3',4,4',5-hexachlorobiphenyl co-treated with 2,4,5,2',4',5'-hexachlorobiphenyl co-treated with PCB 180] results in decreased expression of CBLN4 mRNA (PMID 25510870)
- [2,4,4'-trichlorobiphenyl co-treated with 2,5,2',5'-tetrachlorobiphenyl co-treated with 2,4,5,2',5'-pentachlorobiphenyl co-treated with 2,2',3',4,4',5-hexachlorobiphenyl co-treated with 2,4,5,2',4',5'-hexachlorobiphenyl co-treated with PCB 180] results in increased expression of CBX2 mRNA (PMID 25510870)
- [2,4,4'-trichlorobiphenyl co-treated with 2,5,2',5'-tetrachlorobiphenyl co-treated with 2,4,5,2',5'-pentachlorobiphenyl co-treated with 2,2',3',4,4',5-hexachlorobiphenyl co-treated with 2,4,5,2',4',5'-hexachlorobiphenyl co-treated with PCB 180] results in decreased expression of CBX7 mRNA (PMID 25510870)
- [2,4,4'-trichlorobiphenyl co-treated with 2,5,2',5'-tetrachlorobiphenyl co-treated with 2,4,5,2',5'-pentachlorobiphenyl co-treated with 2,2',3',4,4',5-hexachlorobiphenyl co-treated with 2,4,5,2',4',5'-hexachlorobiphenyl co-treated with PCB 180] results in increased expression of CCDC116 mRNA (PMID 25510870)
- [2,4,4'-trichlorobiphenyl co-treated with 2,5,2',5'-tetrachlorobiphenyl co-treated with 2,4,5,2',5'-pentachlorobiphenyl co-treated with 2,2',3',4,4',5-hexachlorobiphenyl co-treated with 2,4,5,2',4',5'-hexachlorobiphenyl co-treated with PCB 180] results in decreased expression of CCDC148 mRNA (PMID 25510870)
- [2,4,4'-trichlorobiphenyl co-treated with 2,5,2',5'-tetrachlorobiphenyl co-treated with 2,4,5,2',5'-pentachlorobiphenyl co-treated with 2,2',3',4,4',5-hexachlorobiphenyl co-treated with 2,4,5,2',4',5'-hexachlorobiphenyl co-treated with PCB 180] results in decreased expression of CCDC175 mRNA (PMID 25510870)
- [2,4,4'-trichlorobiphenyl co-treated with 2,5,2',5'-tetrachlorobiphenyl co-treated with 2,4,5,2',5'-pentachlorobiphenyl co-treated with 2,2',3',4,4',5-hexachlorobiphenyl co-treated with 2,4,5,2',4',5'-hexachlorobiphenyl co-treated with PCB 180] results in decreased expression of CCDC60 mRNA (PMID 25510870)
- [2,4,4'-trichlorobiphenyl co-treated with 2,5,2',5'-tetrachlorobiphenyl co-treated with 2,4,5,2',5'-pentachlorobiphenyl co-treated with 2,2',3',4,4',5-hexachlorobiphenyl co-treated with 2,4,5,2',4',5'-hexachlorobiphenyl co-treated with PCB 180] results in decreased expression of CCDC70 mRNA (PMID 25510870)
- [2,4,4'-trichlorobiphenyl co-treated with 2,5,2',5'-tetrachlorobiphenyl co-treated with 2,4,5,2',5'-pentachlorobiphenyl co-treated with 2,2',3',4,4',5-hexachlorobiphenyl co-treated with 2,4,5,2',4',5'-hexachlorobiphenyl co-treated with PCB 180] results in decreased expression of CCDC74A mRNA (PMID 25510870)
- [2,4,4'-trichlorobiphenyl co-treated with 2,5,2',5'-tetrachlorobiphenyl co-treated with 2,4,5,2',5'-pentachlorobiphenyl co-treated with 2,2',3',4,4',5-hexachlorobiphenyl co-treated with 2,4,5,2',4',5'-hexachlorobiphenyl co-treated with PCB 180] results in increased expression of CCDC8 mRNA (PMID 25510870)
- [2,4,4'-trichlorobiphenyl co-treated with 2,5,2',5'-tetrachlorobiphenyl co-treated with 2,4,5,2',5'-pentachlorobiphenyl co-treated with 2,2',3',4,4',5-hexachlorobiphenyl co-treated with 2,4,5,2',4',5'-hexachlorobiphenyl co-treated with PCB 180] results in decreased expression of CCDC83 mRNA (PMID 25510870)
- [2,4,4'-trichlorobiphenyl co-treated with 2,5,2',5'-tetrachlorobiphenyl co-treated with 2,4,5,2',5'-pentachlorobiphenyl co-treated with 2,2',3',4,4',5-hexachlorobiphenyl co-treated with 2,4,5,2',4',5'-hexachlorobiphenyl co-treated with PCB 180] results in decreased expression of CCDC85B mRNA (PMID 25510870)
- [2,4,4'-trichlorobiphenyl co-treated with 2,5,2',5'-tetrachlorobiphenyl co-treated with 2,4,5,2',5'-pentachlorobiphenyl co-treated with 2,2',3',4,4',5-hexachlorobiphenyl co-treated with 2,4,5,2',4',5'-hexachlorobiphenyl co-treated with PCB 180] results in decreased expression of CCDC85C mRNA (PMID 25510870)
- [2,4,4'-trichlorobiphenyl co-treated with 2,5,2',5'-tetrachlorobiphenyl co-treated with 2,4,5,2',5'-pentachlorobiphenyl co-treated with 2,2',3',4,4',5-hexachlorobiphenyl co-treated with 2,4,5,2',4',5'-hexachlorobiphenyl co-treated with PCB 180] results in decreased expression of CCK mRNA (PMID 25510870)
- [2,4,4'-trichlorobiphenyl co-treated with 2,5,2',5'-tetrachlorobiphenyl co-treated with 2,4,5,2',5'-pentachlorobiphenyl co-treated with 2,2',3',4,4',5-hexachlorobiphenyl co-treated with 2,4,5,2',4',5'-hexachlorobiphenyl co-treated with PCB 180] results in increased expression of CCL1 mRNA (PMID 25510870)
- [2,4,4'-trichlorobiphenyl co-treated with 2,5,2',5'-tetrachlorobiphenyl co-treated with 2,4,5,2',5'-pentachlorobiphenyl co-treated with 2,2',3',4,4',5-hexachlorobiphenyl co-treated with 2,4,5,2',4',5'-hexachlorobiphenyl co-treated with PCB 180] results in increased expression of CCL2 mRNA (PMID 25510870)
- [2,4,5,2',4',5'-hexachlorobiphenyl co-treated with PCB 180 co-treated with 2,4,5,2',5'-pentachlorobiphenyl] inhibits the reaction [Lipopolysaccharides results in increased expression of CCL2 mRNA] (PMID 26141388)
- [2,4,5,2',4',5'-hexachlorobiphenyl co-treated with PCB 180 co-treated with 2,4,5,2',5'-pentachlorobiphenyl] inhibits the reaction [Lipopolysaccharides results in increased secretion of CCL2 protein] (PMID 26141388)
- [2,4,5,2',5'-pentachlorobiphenyl co-treated with 2,4,5,2',4',5'-hexachlorobiphenyl] inhibits the reaction [Lipopolysaccharides results in increased expression of CCL2 mRNA] (PMID 26141388)
- [2,4,5,2',5'-pentachlorobiphenyl co-treated with 2,4,5,2',4',5'-hexachlorobiphenyl] inhibits the reaction [Lipopolysaccharides results in increased secretion of CCL2 protein] (PMID 26141388)
